# N-acetylated-alpha-linked acidic dipeptidase
KEGG ortholog K01301
Symbol: NAALAD
EC: 3.4.17.21

[Functional classification]
- KEGG Orthology (KO) > Brite Hierarchies > Protein families: metabolism > Peptidases and inhibitors
- Enzymes > 3. Hydrolases > 3.4  Acting on peptide bonds (peptidases) > 3.4.17  Metallocarboxypeptidases > 3.4.17.21  glutamate carboxypeptidase II
- Peptidases and inhibitors > Metallo peptidases > Family M28: aminopeptidase Y family

[Genes in model organisms]
- Homo sapiens (human): NAALAD2, NAALADL1, NAALADL2
- Mus musculus (house mouse): Naaladl1, Naaladl2, Naalad2
- Caenorhabditis elegans (nematode): gcp-2.1
- Saccharomyces cerevisiae (budding yeast): VPS70
- Arabidopsis thaliana (thale cress): AMP1, AT4G07670, AT5G19740
- Rattus norvegicus (rat): Naalad2, Naaladl2, Naaladl1
- Danio rerio (zebrafish): naaladl1, naaladl2, naalad2
- Oryza sativa japonica (Japanese rice): 4326550, 4327207, 4327208, GO

[References]
- Pangalos MN et al. Isolation and expression of novel human glutamate carboxypeptidases with N-acetylated alpha-linked acidic dipeptidase and dipeptidyl peptidase IV activity. J Biol Chem 274:8470-83 (1999) doi:10.1074/jbc.274.13.8470
